Causal activity model. Organism: Danio rerio.

1. activity of ndufa5 [mutant phenotype: PMID 41916321]
   is causally upstream of or within swimming behavior [mutant phenotype: PMID 41916321]

2. activity of ndufa5 [mutant phenotype: PMID 41916321]
   is causally upstream of or within regulation of neuronal action potential [mutant phenotype: PMID 41916321]

Gene products: ndufa5

Model: Regulation of neuronal action potential enabled by ndufa5 Drer